Regulon: Rex regulon
Organism: Streptococcus pneumoniae TIGR4
Source: RegPrecise 3
Regulator type: Transcription factor
Regulation mode: repressor
Size: 11 genes in 9 operons
Method: comparative genomics reconstruction; positions are relative to the first gene's start codon
Biological process: Energy metabolism
Effector: NADH
Regulator family: Rex
Regulator locus tag: SP_1090
Regulog: Rex - Streptococcaceae

Regulated operons:
- gapN. Site: TTGTGAAAATAATCTCAA at -94 (score 5.2). Genes: gapN (SP_1119): Glyceraldehyde-3-phosphate dehydrogenase (NADP) (EC 1.2.1.9).
- adhB1. Site: TTGTGATATACTTCACAT at -114 (score 5.1). Genes: adhB1 (SP_0285): Alcohol dehydrogenase (EC 1.1.1.1), Zn-dependent.
- rex-guaA. Site: TTGTTGATTTTTTCACAA at -57 (score 5). Genes: rex (SP_1090): Redox-sensitive transcriptional regulator Rex, Rex family; guaA (SP_1089): Glutamine amidotransferase.
- forT. Site: TTGTGATATAATTATCAA at -41 (score 5). Genes: forT (SP_1215): Formate/nitrite family of transporters.
- fba. Site: AAGTGATAAAATGAACAA at -62 (score 4.5). Genes: fba (SP_0605): Fructose-bisphosphate aldolase class II (EC 4.1.2.13).
- adhB2. Site: AAGTTAAAAAAATCACAA at -96 (score 5). Genes: adhB2 (SP_2055): Alcohol dehydrogenase (EC 1.1.1.1), Zn-dependent.
- hemH. Site: TTGATAAAAACATCACAA at -28 (score 5.1). Genes: hemH (SP_1009): Ferrochelatase, protoheme ferro-lyase (EC 4.99.1.1).
- pncB-nadE. Site: TTGTTACTCTTTTCTCAA at -114 (score 4.3). Genes: pncB (SP_1421): Nicotinate phosphoribosyltransferase (EC 2.4.2.11); nadE (SP_1420): NAD synthetase (EC 6.3.1.5).
- adhE. Sites: TTGTGAAATAAAAAATAT at -208 (score 4.5); TTGAAATAAATTTCACAA at -190 (score 5.1); ATGAGAAAAGTTTCACAA at -140 (score 5.1); TTATGAAACTGTTTACAA at -96 (score 4.6); TTGTGAAAAAATTAACAA at -52 (score 5.8). Genes: adhE (SP_2026): Alcohol dehydrogenase (EC 1.1.1.1), Fe-dependent; Acetaldehyde dehydrogenase (EC 1.2.1.10).
